STAT6 homodimer
Organism: Homo sapiens
Complex Portal accession: CPX-6051
Assembly: Homodimer

Signal transducer and transcription activator that mediates cellular responses to interferons, interleukins and other growth factors.

Properties: Tyrosine phosphorylation enhances phosphor-Tyr:SH2 domain interactions and DNA-binding affinity.

Gene Ontology: RNA polymerase II transcription regulatory region sequence-specific DNA binding (GO:0000977); positive regulation of transcription by RNA polymerase II (GO:0045944); DNA-binding transcription factor activity (GO:0003700); RNA polymerase II transcription regulator complex (GO:0090575); receptor signaling pathway via JAK-STAT (GO:0007259)

Components:
STAT6 (Signal transducer and activator of transcription 6, UniProt P42226), 2 copies

Reactome: R-HSA-6786269, R-HSA-6786281, R-HSA-3249385, R-HSA-3261240
PDB structures: 4y5u, 5d39, 4y5w
Evidence: physical interaction evidence used in manual assertion (ECO:0000353); intact:EBI-5237887
References: PMID 24058793, PMID 22000020, PMID 15864272